RHEA:42352: nicotine 6-hydroxylase

Enzyme classification: EC 1.5.99.4, nicotine 6-hydroxylase
Equation: (R)-nicotine + A + H2O = (R)-6-hydroxynicotine + AH2
Participants:
- (R)-nicotine [(R)-nicotinium(1+)]: CHEBI:79008; formula C10H15N2, charge 1; SMILES C[NH+]1CCC[C@@H]1c1cccnc1
- A [hydrogen acceptor]: CHEBI:13193; formula R, charge 0; SMILES *
- H2O [water]: CHEBI:15377; formula H2O, charge 0; SMILES O
- (R)-6-hydroxynicotine [(R)-6-hydroxynicotinium]: CHEBI:58413; formula C10H15N2O, charge 1; SMILES C[NH+]1CCC[C@@H]1c1ccc(O)nc1
- AH2 [hydrogen donor]: CHEBI:17499; formula H2R, charge 0; SMILES [H]*[H]
Reaction SMILES (left to right): [H][C@]1(C2=CC=CN=C2)CCC[NH+]1C.*.[H]O[H]>>[H][C@]1(C2=CN=C(O)C=C2)CCC[NH+]1C.[H]*[H]
Status: approved, chemically balanced.
Cross-references: MetaCyc R161-RXN; KEGG R07946

Enzymes curated in Swiss-Prot (3 proteins, 1 organisms):
- Paenarthrobacter nicotinovorans (Arthrobacter nicotinovorans): ndhM, Nicotine 6-hydroxylase medium subunit (Q59127; physiological direction left-to-right; experimental; PMID:5849820, PMID:7815950); ndhS, Nicotine 6-hydroxylase small subunit (Q59128; physiological direction left-to-right; experimental; PMID:5849820, PMID:7815950); ndhL, Nicotine 6-hydroxylase large subunit (Q93NH5; physiological direction left-to-right; experimental; PMID:5849820, PMID:7815950)

Literature: PMID:13610912
